Pathway figure: The ICE1-CBF-COR signaling cascade
Paper: Understanding cold stress response mechanisms in plants: an overview. Zhenfeng Qian, et al. Front Plant Sci. 2024;15(NA). PMC11576170, F3
Text mining of the figure suggests these Homo sapiens genes: ICE1, BIN2, PIF1, CCA1, CLOCK

Caption: Regulation of the ICE1-CBF-COR signaling cascade. (A) Posttranslational modifications, including phosphorylation, myristoylation and ubiquitination, regulate the stability of the ICE1 protein under cold stress. (B) Light signal pathway TFs regulate the CBF-COR cascade. (C) Circadian clock factors regulate the expression of CBFs. (D) Some proteins interact with CBFs to regulate their structure and stability
